Riboflavin biosynthesis in Carboxydothermus hydrogenoformans (strain ATCC BAA-161 / DSM 6008 / Z-2901)

Class: Cofactor biosynthesis

Sub-pathway: riboflavin from 2-hydroxy-3-oxobutyl phosphate and 5-amino-6-(D-ribitylamino)uracil
Step 1 of 2: 6,7-dimethyl-8-ribityllumazine synthase, gene ribH (CHY_1472), UniProt Q3AC30, EC 2.5.1.78
  (2S)-2-hydroxy-3-oxobutyl phosphate + 5-amino-6-(D-ribitylamino)uracil = 6,7-dimethyl-8-(1-D-ribityl)lumazine + phosphate + 2 H2O + H(+) [RHEA:26152]
  Evidence for the pathway: by sequence model
